L-methionine salvage cycle I (bacteria and plants)

Organisms with evidence: Solanum lycopersicum, Bacillus subtilis, Bacillus subtilis, Klebsiella oxytoca, Klebsiella pneumoniae, Lupinus luteus, Oryza sativa, Vibrio cholerae
Source: PlantCyc 17.0

Identifier: PWY-7528
Pathway class: L-methionine Salvage
Sub-pathways: S-methyl-5-thio-α-D-ribose 1-phosphate degradation I; S-methyl-5'-thioadenosine degradation I; spermidine biosynthesis I; S-adenosyl-L-methionine biosynthesis
Linked pathways: S-adenosyl 3-(methylsulfanyl)propylamine -> spermine biosynthesis
Expected taxonomic range: Archaea; Bacteria; Viridiplantae
References: PMID 19946895, 3906034, 24837359, 17352497, 7852397, 11371200

Summary:
The biosynthesis of several important metabolites involves the consumption of L-methionine through the utilization of S-adenosyl-L-methionine (SAM), in a reaction that releases S-methyl-5'-thioadenosine (MTA). These metabilites include polyamines (see spermine biosynthesis, spermidine biosynthesis I and aminopropylcadaverine biosynthesis), ethene (see ethylene biosynthesis I (plants)), and bacterial auto-inducers (see autoinducer AI-1 biosynthesis). S-methyl-5'-thioadenosine is a strong inhibitor of polyamine biosynthesis and transmethylation reactions, and its concentration is tightly regulated through the methionine salvage cycle, where MTA is recycled through a series of reactions back to L-methionine. The methionine salvage pathway, also called the Yang cycle, is present with some variations in all types of organisms [PMID 19946895] (Escherichia coli is a notorious exception). It has been partially characterized from a number of organisms, including bacteria [PMID 8227039, 7852397, 8694776, 9880484, 11371200], plants, yeast [PMID 3906034], protozoal parasites [PMID 8585735, 11443076] and rat [PMID 7007366, 7068632, 7852397]. The pathway was best studied in the Gram-negative bacterium Klebsiella pneumoniae. While most of the pathway is conserved among all organisms, several variants exist that differ in the initial steps of the pathway, between S-methyl-5'-thioadenosine (MTA) and 5-(methylthio)ribulose 1-phosphate (MTRP). These variants, describing bacteria and plants, higher eukaryotes, and protozoa, are described by several pathways under S-methyl-5'-thioadenosine Degradation. This metabolic differences in the early steps of the methionine salvage pathway are being exploited for developing new drugs targeted against pathogenic microorganisms [PMID 2854458, 2153115, 1929327]. Several variants of the methionine salvage cycle are available in MetaCyc. The pathway shown here operates in bacteria and plants and includes polyamine biosynthesis. About This Pathway The pathway shown here depicts the formation of MTA by the production of the polyamine spermidine, although MTA is also formed during the biosynthesis of other polyamines. Unlike in higher eukaryotes, where the recycling of MTA to methionine starts with phosphorolytic cleavage by EC 2.4.2.28, S-methyl-5′-thioadenosine phosphorylase to yield S-(methyl-5-thio-α-D-ribose 1-phosphate, in most bacteria and plants this conversion is achieved by the action of two enzymes - EC 3.2.2.16, methylthioadenosine nucleosidase and EC 2.7.1.100, S-methyl-5-thioribose kinase, via the intermediate S-methyl-5-thio-D-ribose [PMID 8694776, 10574451] (see S-methyl-5'-thioadenosine degradation I). Once S-(methyl-5-thio-α-D-ribose 1-phosphate is formed, it is recycled back to L-methionine in 6 steps, comprising an isomerase, a dehydratase, an enolase, a phosphatase, an oxygenase, and a transaminase. The last enzyme, a glutamine-dependent transaminase, produces the byproduct 2-oxoglutaramate, which is believed to be toxic. Thus an additional enzyme, an ω-amidase that converts the latter to 2-oxoglutarate, is also considered a part of the pathway [PMID 24837359]. A few notes of interest about the enzymes of this pathway At least in some strains, such as Bacillus subtilis, EC 5.3.2.5, 2,3-diketo-5-methylthiopentyl-1-phosphate enolase, is a one of the few members of the RubisCO protein family [PMID 17352497]. The reaction catalyzed by EC 1.13.11.54, acireductone dioxygenase [iron(II)-requiring], can occur non-enzymatically in the presence of air. It is yet unknown whether the non-enzymatic reaction occurs in vivo [PMID 7852397]. If the enzyme that usually catalyzes this reaction binds a Ni2+ instead of Fe2+, it catalyzes a different reaction (EC 1.13.11.53, acireductone dioxygenase (Ni2+-requiring)), forming a shunt of the methionine salvage pathway (see 3-methylthiopropanoate biosynthesis) [PMID 7852397, 9880484, 11371200]. While the purpose of this shunt is yet unknown, it has been suggested that it may provide a mechanism for regulating L-methionine levels in vivo [PMID 11371200]. In some organisms, such as Klebsiella oxytoca, the reactions catalyzed by EC 5.3.2.5, 2,3-diketo-5-methylthiopentyl-1-phosphate enolase (MtnW) and EC 3.1.3.87, 2-hydroxy-3-keto-5-methylthiopentenyl-1-phosphate phosphatase (MtnX) are catalyzed by a single enzyme, EC 3.1.3.77, acireductone synthase (MtnC).

Steps:
[S-methyl-5-thio-α-D-ribose 1-phosphate degradation I]
1. S-methyl-5-thio-α-D-ribose 1-phosphate <=> S-methyl-5-thio-D-ribulose 1-phosphate (EC 5.3.1.23; 5.3.1.23-RXN)
   enzyme: 5-methylthioribose-1-phosphate isomerase [Arabidopsis thaliana], encoded by AT2G05830; evidence: PMID 21540433. Note: The MTI1 enzyme in Arabidopsis thaliana col participates in methioine recycling and salvage pathways. Like other enzymes that catalyze this isomerization reaction, MTI1 was originally predicted to be a eukaryotic translation initiation factor eIF-2B family protein. But, functional complementation of a yeast strain deficient in 5-methylthioribose-1-phosphate isomerase actvity demonstrates that MTI1 is capable of catalyzing this reaction (5.3.1.23).
2. S-methyl-5-thio-D-ribulose 1-phosphate => 5-(methylsulfanyl)-2,3-dioxopentyl 1-phosphate + H2O (EC 4.2.1.109; R145-RXN)
   enzyme: 5-methylthioribulose-1-phosphate dehydratase [Arabidopsis thaliana], encoded by AT5G53850; evidence: PMID 21540433. Note: DEP1 is a multifunctional enzyme in Arabidopsis thaliana col. Based on functional complementation experiments, it appears to carry out three separate reactions that are catalyzed by a total of two or three individual proteins in other species. This is supported by sequence analyses that show that the N-terminal portion of the protein has similarity to known methylthioribulose-1-phosphate dehydratases (4.2.1.109) whereas the C-terminal portion of DPE1 resembles the enolase/phosphatases (5.3.2.5 / 3.1.3.87) identified in other species.
3. 5-(methylsulfanyl)-2,3-dioxopentyl 1-phosphate => H+ + 2-hydroxy-5-(methylsulfanyl)-3-oxopent-1-enyl 1-phosphate (EC 5.3.2.5; R82-RXN)
   enzyme: 2,3-diketo-5-methylthio-1-phosphopentane enolase [Arabidopsis thaliana], encoded by AT5G53850; evidence: PMID 21540433. Note: DEP1 is a multifunctional enzyme in Arabidopsis thaliana col. Based on functional complementation experiments, it appears to carry out three separate reactions that are catalyzed by a total of two or three individual proteins in other species. This is supported by sequence analyses that show that the N-terminal portion of the protein has similarity to known methylthioribulose-1-phosphate dehydratases (4.2.1.109) whereas the C-terminal portion of DPE1 resembles the enolase/phosphatases (5.3.2.5 / 3.1.3.87) identified in other species.
4. 2-hydroxy-5-(methylsulfanyl)-3-oxopent-1-enyl 1-phosphate + H2O => 1,2-dihydroxy-5-(methylsulfanyl)pent-1-en-3-one + phosphate (EC 3.1.3.87; R83-RXN)
   enzyme: 2-hydroxy-3-keto-5-methylthio-phosphopentene phosphatase [Arabidopsis thaliana], encoded by AT5G53850; evidence: PMID 21540433. Note: DEP1 is a multifunctional enzyme in Arabidopsis thaliana col. Based on functional complementation experiments, it appears to carry out three separate reactions that are catalyzed by a total of two or three individual proteins in other species. This is supported by sequence analyses that show that the N-terminal portion of the protein has similarity to known methylthioribulose-1-phosphate dehydratases (4.2.1.109) whereas the C-terminal portion of DPE1 resembles the enolase/phosphatases (5.3.2.5 / 3.1.3.87) identified in other species.
5. 1,2-dihydroxy-5-(methylsulfanyl)pent-1-en-3-one + dioxygen => H+ + 4-(methylsulfanyl)-2-oxobutanoate + formate (EC 1.13.11.54; R147-RXN)
   enzyme: acireductone dioxygenase [iron(II)-requiring] [Oryza sativa], encoded by G-9728; evidence: PMID 16297065. Note: A rice gene with sequence similarities with the Klebsiella oxytoca gene ARD was isolated from a screen using deepwater rice plants. The gene product was heterologously expressed in E. coli where it was shown to encode an enzyme with acireductone dioxygenase activity. The E. coli-expressed holo-enzyme preferentially binds Fe2+ rather than Ni2+ indicating that the on-pathway (S-methyl-5-thio-α-D-ribose 1-phosphate degradation I) is favored to the off-pathway (3-methylthiopropanoate biosynthesis). It is worth mentioning, however, that in the presence of Ni2+ the enzyme does catalyze the 1,2-dihydroxy-5-(methylsulfanyl)pent-1-en-3-one + dioxygen => H+ + 3-(methylsulfanyl)propanoate + formate + carbon monoxide reaction [this was assessed using the model substrate 1,2-dihydroxy-3-ketopent-1-ene (DHKP) as the natural substrate is not synthetically available]. The ultrastructure of the protein has been studied by dynamic light scattering and indicates that holo-Fe(II)-ARD1 forms a stable trimeric complex with a radius ranging from 3.456 to 4.354 nm. The kinetic characteristics of the complex have been determined. The gene appears to be under regulation by ethylene in the youngest internode of deepwater rice.
6. L-glutamine + 4-(methylsulfanyl)-2-oxobutanoate <=> 2-oxoglutaramate + L-methionine (EC 2.6.1.117; RXN-15650)
   enzyme: Aminotransferase ALD1, chloroplastic, encoded by ALD1 (AT2G13810.1)
   enzyme: Aromatic aminotransferase ISS1, encoded by AT1G80360
   enzyme: L-glutamine--4-(methylsulfanyl)-2-oxobutanoate aminotransferase, encoded by AT1G77670
7. 2-oxoglutaramate + H2O => 2-oxoglutarate + ammonium (EC 3.5.1.3, 3.5.1.111; RXN-13072)
   no enzyme is linked to this step in the database
[S-methyl-5'-thioadenosine degradation I]
8. S-methyl-5'-thioadenosine + H2O => 5-(methylsulfanyl)-D-ribose + adenine (EC 3.2.2.9, 3.2.2.16; METHYLTHIOADENOSINE-NUCLEOSIDASE-RXN)
   enzyme: MTA nucleosidase [Lupinus luteus], gene not recorded; inhibited by adenosine 5'-carboxamide, (S)-9-(2,3-dihydroxypropyl)-adenine, adenine (competitive), decoyinine, sinefungin, 3-deazaadenine, EHNA; evidence: PMID 6783408. Note: This enzyme has been purified to homogeneity from lupin (Lupinus luteus) seeds [PMID 6783408]. It catalyzes the hydrolytic cleavage of 5'methylthioadenosine (MTA) with the formation of adenine and 5'-methylthioribose (MTR). Although the enzyme can catalyze 5'-methylthioinosine, its Vmax for MTA and its adenosyl counterparts is 50 times higher. Adenine is a potent competitive inhibitor (Ki = 11 μM), whereas MTR is a poor inhibitor (Ki = 1060 μM). 3-Deazaadenine and EHNA are also powerful inhibitors (Ki = 19 μM and 37 μM, respectively). As dithiothreitol and p-hydroxymercuribenzoate had no apparent effect on lupin MTA nucleosidase, it was speculated that sulfhydryl groups are not essential for this enzyme's activity.
9. ATP + 5-(methylsulfanyl)-D-ribose => H+ + ADP + S-methyl-5-thio-α-D-ribose 1-phosphate (EC 2.7.1.100; 5-METHYLTHIORIBOSE-KINASE-RXN)
   enzyme: MTR kinase [Oryza sativa], encoded by MTK1; evidence: PMID 15557090. Note: 5-Methylthioribose kinases catalyze the phosphorylation of the C-1 hydroxyl group of the ribose moiety of methylthioribose (MTR) to yield 5-methylthioribose-1-phosphate. The MTR kinase, MTK1 encoded by the rice MTK1 gene has been expressed in E.coli and purified for kinetic analysis. The specific activity of the purified enzyme was determined to be 19.4 nmol.min^-1.mg^-1 of enzyme; a factor much lower (3- to 30-fold less) than that found for bacterial MTR kinases. A plot of substrate versus velocity yielded a sigmoidal-shaped rather than a parabolic curve that suggested cooperative enzyme kinetics. The resulting K0.5 for MTR at ATP = 4 mM was estimated at 16.8 μM, while K0.5 for ATP at MTR = 100 μM was 184 μM. In vivo, regulation of rice MTK genes was linked to sulfur metabolism, where very high gene induction was noted in sulfur-deprived plants (while omission of iron or nitrogen from the nutrient solution resulted in slight down-regulation of those genes).
   enzyme: MTR kinase [Lupinus luteus], gene not recorded; inhibited by S-adenosyl-L-homocysteine, adenine, ADP, p-hydroxymercuribenzoate (irreversible), 4-(methylsulfanyl)-2-oxobutanoate. Note: This enzyme has been purified to homogeneity from lupin (Lupinus luteus) seeds. It catalyzes the ATP-dependent formation of 1-phospho-5-methylthioribose from 5-methylthioribose (MTR). The enzyme was shown to exhibit a strict requirement for divalent metal ions. Of the various metal tested, only Mg2+ and Mn2+ acted as cofactor. ADP, S-adenosylhomocysteine, adenine and α-keto-γ-methiolbutyrate led to a 66, 36, 25 and 10% inhibition of the reaction rate. %-isobutylthioribose, an analog of the natural phosphate acceptor, proved to be a substrate for the enzyme, and also acted as a potent competitive inhibitor (Ki = 1.4 μM). Moreover, lupin MTR kinase is completely and irreversibly inhibited by the antisulfhydryl reagent p-hydroxymercuribenzoate indicating that sulfhydryl groups are essential for this enzyme's activity. The subunit composition of the enzyme has not been elucidated.
   enzyme: S-methyl-5-thioribose kinase [Arabidopsis thaliana], encoded by AT1G49820
[spermidine biosynthesis I]
10. S-adenosyl-L-methionine + H+ => S-adenosyl 3-(methylsulfanyl)propylamine + CO2 (EC 4.1.1.50; SAMDECARB-RXN)
   enzyme: adenosylmethionine decarboxylase [Arabidopsis thaliana], gene not recorded; evidence: PMID 10578049. Note: The Arabidopsis SAMDC gene was expressed in an E. coli heterologous expression system. The purified enzyme was shown to catalyze the conversion of S-adenosyl-L-methionine into S-adenosyl 3-(methylsulfanyl)propylamine. In addition, the enzyme was also shown to catalyze the decarboxylation of L-lysine. The catalytic complex is a α2β2 heterotetramer. Both subunits are encoded by the same gene, which is first translated into a preprotein that is differentially cleaved into subunits α and β. Several mutants were analyzed: the K81A and C83A mutants showed higher specific activities towards lysine, 6- and 2-fold higher than wild type AdoMetDC, respectively. In the case of the K81A mutant, the enzymatic activities towards ornithine and arginine were also increased 2- and 4-fold, respectively. However, the C50A and C230A mutants showed enzymatic activities similar to wild type. The mutation in K81A affected primarily the substrate binding without a significant effect on the catalytic activity.
11. putrescine + S-adenosyl 3-(methylsulfanyl)propylamine <=> H+ + spermidine + S-methyl-5'-thioadenosine (EC 2.5.1.16; SPERMIDINESYN-RXN)
   enzyme: spermidine synthase [Arabidopsis thaliana], encoded by SPDS2 (AT1G70310); evidence: PMID 12220656. Note: The Arabidopsis SPDS2 gene was expressed in two heterologous expression systems: yeast and E. coli. The enzyme was shown to be able to catalyze the formation of spermidine but not spermine.
   enzyme: spermidine synthase [Arabidopsis thaliana], encoded by SPDS1 (AT1G23820); evidence: PMID 12220656. Note: The Arabidopsis SPDS1 gene was expressed in two heterologous expression systems: yeast and E. coli. The enzyme was shown to be able to catalyze the formation of spermidine but not spermine.
   enzyme: spermidine synthase [Arabidopsis thaliana], encoded by SPDS3 (AT5G53120); evidence: PMID 12220656, 11731804. Note: The Arabidopsis SPDS3 gene was expressed in two heterologous expression systems: yeast and E. coli. The enzyme was shown to have potentially both spermidine and spermine synthase activities, however, the authors have not discarded the possibility that the enzyme might have an altogether different activity in vivo as a Phe residue that is invariant in all known spermidine synthases and likely contributes to the formation of a putrescine-binding cavity is substituted by Val236 in SPDS3.
[S-adenosyl-L-methionine biosynthesis]
12. ATP + L-methionine + H2O => S-adenosyl-L-methionine + phosphate + pyrophosphate (EC 2.5.1.6; S-ADENMETSYN-RXN)
   enzyme: S-adenosyl-L-methionine synthetase [Oryza], encoded by pOS-SAMS2; evidence: PMID 9375784. Note: A cDNA clone was isolated from rice seedling. Total RNAs isolated from leaves, stems and roots of light grown 2 week old rice seedlings and probed with 32P labelled OSSAMS2 fragment. The OSSAMS2 gene was expressed in all parts of the seedling except green leaves.
   enzyme: S-adenosylmethionine synthetase [Catharanthus roseus], encoded by SAMS1; activated by ammonium, K+; inhibited by ADP, S-adenosyl-L-methionine, CTP, triphosphate, L-ethionine, GTP, phosphate, pyrophosphate; evidence: PMID 9037140. Note: SAM synthetase is encoded by a small gene family of three members in C. roseus. The three genes are differentially expressed in seedlings, and in cell cultures treated with salt stress, nutrient stress and fungal elicitor. The three isoenzymes however have similar properties such as subcellular location, protein size, Kms for substrates, optimum pH and temperature, dependence on cations, inhibition by end products and other metabolites.
   enzyme: methionine adenosyltransferase [Arabidopsis thaliana], gene not recorded; evidence: PMID 2535470. Note: The predicted protein from gene SAM-1 is highly similar to E.coli and yeast AdoMet synthetase. The expression pattern of SAM-1 in Arabidopsis correlates well with AdoMet synthetase activity. Study of AdoMet synthetase in barley and pea indicates a requirement for Mg2+ and a monovalent cation for enzyme activity. In plants, AdoMet synthetase is feedback inhibited by S-adenosylmethionine (SAM).

Genes (13): AT2G05830, AT5G53850, G-9728, ALD1, AT1G80360, AT1G77670, MTK1, AT1G49820, SPDS2, SPDS1, SPDS3, pOS-SAMS2, SAMS1
